CTAG1B (cancer/testis antigen 1B)
Signalling relations curated in SPIKE. Organism: Homo sapiens.

Interacts with: MAGEC1 (Y2H) [PMID 17145710]